IL1 and megakaryocytes in obesity
Homo sapiens pathway, WikiPathways WP2865
Classified as: platelet; obesity pathway; obesity; interleukin-1 signaling pathway; megakaryocyte; overnutrition; leukocyte

Schematic of the effects of interleukin (IL)1-beta/IL1R1 on megakaryocyte and platelet function. A high fat diet will cause megakaryocytes to produce platelets with an increase in both inflammatory and thrombotic genes. 
IL1-beta in circulation as a result of increased body weight will bind IL1R1 on megakaryocytes. This interaction leads to the activation of the nuclear factor (NF)kB, PI3K/Akt, and mitogen activated protein kinase (MAPK) (ERK and p38) pathways. As a result, there is an increase in megakarycoyte maturation, including increased adhesion, increases in ploidy, and increases in mRNA production of inflammatory and thrombotic genes. IL1-beta can also bind IL1R1 on platelets and either enhance aggregation induced by agonists or promote adhesion and heterotypic aggregate formation.

Some of the data used to create the pathway was generated in mouse (noted in pathway), however the pathway represents human homologs of those genes.

Proteins on this pathway have targeted assays available via the CPTAC Assay Portal.

How the pathway is wired:
- High fat diet leads to IL1B (dashed line)
- IL1B leads to IL1R1
- IL1R1 leads to [p38/MAPK pathway]
- IL1R1 leads to NFKB1
- IL1R1 leads to [ERK pathway]
- IL1R1 leads to PIK3CA
- ([p38/MAPK pathway], PIK3CA, [ERK pathway], NFKB1) leads to Increased adhesion
- ([p38/MAPK pathway], PIK3CA, [ERK pathway], NFKB1) leads to nucleus
- ([p38/MAPK pathway], PIK3CA, [ERK pathway], NFKB1) leads to Platelets with increased inflammatory and thrombotic transcripts
- Thrombin (F2) leads to PAR1 (F2R)
- cell leads to Platelet; White blood cell; Adhesion; Aggregation; Heterotypic aggregate formation

Also drawn, without a connecting line: (MMP9, IRAK1, IL18, NLRP3, MYD88, IL1B); (ICAM1, TIMP2, SELENBP1, PLA2G7, TLR1, MYD88, TIMP1, CCR3, FCER1A, IFNG, S100A9, HBEGF, CCL2, TLR2, MMP9, IL1R1)

Members (24): IL1R1, F2R, ICAM1, IL1B, TIMP2, SELENBP1, MMP9, PLA2G7, IRAK1, TLR1, IL18, MYD88, TIMP1, CCR3, PIK3CA, NLRP3, FCER1A, F2, IFNG, S100A9, HBEGF, CCL2, TLR2, NFKB1

Linked pathways: p38/MAPK pathway; ERK pathway
Diagram labels: Megakaryocyte; Transcripts increased in mouse data (Human homologs); Transcripts increased in Framingham Heart Study; Active integrins
References:
- Beaulieu LM et al. (2014) Interleukin 1 receptor 1 and interleukin 1Œ≤ regulate megakaryocyte maturation, platelet activation, and transcript profile during inflammation in mice and humans. Arterioscler Thromb Vasc Biol. PMID 24458711